Organism: Homo sapiens

Steps in order:

Step 1: p-Y705,S727 STAT3 is acetylated
Inputs: p-Y705,S727-STAT3 dimer + Ac-CoA
Outputs: AcK685- p-Y705,S727-STAT3 dimer + CoA
Location: nucleoplasm
Enzyme or catalyst: EP300, protein-lysine-acetyltransferase activity (EC 2.3.1.48)
Phosphorylated STAT3 is acetylated by p300 at lysine 685, stabilizing dimerization and promoter binding (Yuan et al, 2005; reviewed in Yu et al, 2014; Guanizo et al, 2018).
Where:
  p-Y705,S727-STAT3 dimer = complex of 2 p-Y705,S727-STAT3(1-770)
  p-Y705,S727-STAT3(1-770): with O-phospho-L-serine at 727, O4'-phospho-L-tyrosine at 705
  Ac-CoA = acetyl-CoA(4-)
  AcK685- p-Y705,S727-STAT3 dimer = complex of 2 AcK685- p-Y705,S727-STAT3
  AcK685- p-Y705,S727-STAT3: with O-phospho-L-serine at 727, O4'-phospho-L-tyrosine at 705, N6-acetyl-L-lysine at 685
  CoA = coenzyme A(4-)
References, PMID: 15653507
Follows, from another pathway: p-Y705, p-S727 STAT3 dimer translocates to the nucleus
Next: step 11, step 9, step 2, step 7
Leads on, in another pathway, to: AcK685-pY705,S727 STAT3 dimer binds DNMT1 promoter; AcK685 pY705,S727 STAT3 binds the MIR21 gene

Step 2: HDACs deacetylate p-STAT3 dimers
Inputs: AcK685- p-Y705,S727-STAT3 dimer + H2O
Outputs: p-Y705,S727-STAT3 dimer + CH3COO-
Location: nucleoplasm
Enzyme or catalyst: Histone deacetylase, protein lysine deacetylase activity (EC 2.3.1.286)
HDAC1, 2, and 3 deacetylate lysine 685 of STAT3. Deacetylation reduces the transcriptional activity of STAT3 dimers as assessed by reporter gene assays in HEK293 cells (Yuan et al, 2005).
Where:
  CH3COO- = acetic acid
  Histone deacetylase = any of HDAC1, HDAC2, HDAC3
References, PMID: 15653507

Step 3: p-Y705, S727 STAT3 dimer binds CD274 gene
Inputs: p-Y705,S727-STAT3 dimer + B7H1 gene (CD274)
Outputs: p-Y705, S727 STAT3 dimer:CD274 gene
Location: nucleoplasm
ALK induces expression of the plasma membrane immunosuppressive protein CD274, a ligand for the programmed cell death 1 receptor CD279. Interaction of CD274 with its CD279 receptor promotes normal T cell immune function and contributes to immune evasion in malignant cells (reviewed in Kythreotou et al, 2017).
ALK-induced expression of CD274 depends on ALK kinase activity and promotes direct binding of STAT3 to its cognate site in the CD274 promoter as assessed by electrophoretic mobility shift assay (EMSA) and ChIP (Marzec et al, 2008).
Where:
  p-Y705, S727 STAT3 dimer:CD274 gene = complex of p-Y705,S727-STAT3 dimer, B7H1 gene (CD274)
References, PMID: 29097600, 19088198
Follows, from another pathway: p-Y705, p-S727 STAT3 dimer translocates to the nucleus
Next: step 4

Step 4: CD274 gene expression downstream of ALK signaling
Inputs: B7H1 gene (CD274) [nucleoplasm]
Outputs: CD274 [plasma membrane]
Activated by: p-Y705, S727 STAT3 dimer:CD274 gene [nucleoplasm] (active unit: p-Y705,S727-STAT3 dimer)
ALK signaling promotes expression of the CD274 gene by stimulating STAT3 binding to its promoter (Marzec et al, 2008). CD274 is a plasma membrane immunosuppressive protein that stimulates immune evasion by binding to its ligand CD279 (reviewed in Kythreotou et al, 2017).
References, PMID: 29097600, 19088198

Step 5: p-Y705, S727 STAT3 dimer binds HIF1A gene
Inputs: HIF1A gene + p-Y705,S727-STAT3 dimer
Outputs: p-Y705, S727 STAT3 dimer:HIF1A gene
Location: nucleoplasm
STAT3 binds to the HIF1A promoter as assessed by ChIP in NPM-ALK cells. HIF1A expression in turn induces VEGF, which contributes to angiogenesis (Marzec et al, 2011; Martinengo et al, 2014; reviewed in Werner et al, 2017)
Where:
  p-Y705, S727 STAT3 dimer:HIF1A gene = complex of HIF1A gene, p-Y705,S727-STAT3 dimer
References, PMID: 21102525, 25193384, 27879258
Follows, from another pathway: p-Y705, p-S727 STAT3 dimer translocates to the nucleus
Next: step 6

Step 6: ALK- and STAT3-dependent HIF1A gene expression
Inputs: HIF1A gene
Outputs: HIF1A
Location: nucleoplasm
Activated by: p-Y705, S727 STAT3 dimer:HIF1A gene (active unit: p-Y705,S727-STAT3 dimer)
HIF1A gene expression downstream of ALK signaling is stimulated by binding of phosphorylated STAT3 to the promoter. HIF1A expression contributes to cell growth by supporting angiogenesis and survival under hypoxic conditions (Marzec et al, 2011; Martinengo et al, 2014; reviewed in Werner et al, 2017).
References, PMID: 21102525, 25193384, 27879258

Step 7: AcK685-p-Y705,S727 STAT3 and SIN3A bind the IL2RG promoter
Inputs: AcK685- p-Y705,S727-STAT3 dimer + SIN3A + IL2RG gene
Outputs: SIN3A:ACK685-p-Y705,S727 STAT3 dimer:IL2RG gene
Location: nucleoplasm
Acetylated, phosphorylated STAT3 and SIN3A bind to the IL2RG promoter downstream of ALK signaling to repress expression (Gambi et al, 2019). Repression of IL2RG is also promoted by the STAT3-dependent recruitment of DNMT1, resulting in promoter demethylation (Zhang et al, 2011).
Where:
  SIN3A:ACK685-p-Y705,S727 STAT3 dimer:IL2RG gene = complex of IL2RG gene, AcK685-p-Y705,S727 STAT3 dimer:SIN3A
  AcK685-p-Y705,S727 STAT3 dimer:SIN3A = complex of AcK685- p-Y705,S727-STAT3 dimer, SIN3A
References, PMID: 21715655, 30692217
Next: step 8

Step 8: IL2RG gene expression downstream of ALK signaling
Inputs: IL2RG gene [nucleoplasm]
Outputs: IL2RG [plasma membrane]
Negative regulators: DNMT1:AcK685-p-Y705, S727 STAT3 dimer:IL2RG gene [nucleoplasm] (active unit: DNMT1, AcK685- p-Y705,S727-STAT3 dimer) | SIN3A:ACK685-p-Y705,S727 STAT3 dimer:IL2RG gene [nucleoplasm] (active unit: AcK685-p-Y705,S727 STAT3 dimer:SIN3A)
IL2RG gene expression is repressed by a complex of SIN3A and acetylated, phosphorylated STAT3 dimer downstream of ALK signaling (Gambi et al, 2019).
Where:
  DNMT1:AcK685-p-Y705, S727 STAT3 dimer:IL2RG gene = complex of AcK685- p-Y705,S727-STAT3 dimer, IL2RG gene, DNMT1
References, PMID: 30692217

Step 9: AcK685-p-Y705,S727 STAT3 and SIN3A bind the PDRM1 promoter
Inputs: AcK685- p-Y705,S727-STAT3 dimer + SIN3A + PRDM1 Gene
Outputs: SIN3A:AcK685,p-Y705,p-S727 STAT3 dimer:PRDM1 gene
Location: nucleoplasm
Acetylated, phosphorylated STAT3 and SIN3A bind to the PRDM1 promoter downstream of ALK signaling as assessed by ChIP in NPM-ALK cells (Gambi et al, 2019). Binding contributes to transcriptional repression of PRDM1, also known as BLIMP1, a transcription factor with roles in innate and adaptive immune response in B and T cells (reviewed in Boi et al, 2015).
Where:
  SIN3A:AcK685,p-Y705,p-S727 STAT3 dimer:PRDM1 gene = complex of AcK685- p-Y705,S727-STAT3 dimer, SIN3A, PRDM1 Gene
References, PMID: 25115512, 30692217
Next: step 10

Step 10: PRDM1 gene expression downstream of ALK signaling
Inputs: PRDM1 Gene
Outputs: PRDM1
Location: nucleoplasm
Negative regulators: SIN3A:AcK685,p-Y705,p-S727 STAT3 dimer:PRDM1 gene (active unit: AcK685-p-Y705,S727 STAT3 dimer:SIN3A)
PRDM1 gene expression is repressed by a complex of SIN3A and acetylated, phosphorylated STAT3 dimer downstream of ALK signaling (Gambi et al, 2019). The PRDM1 gene encodes a transcription factor that regulates expression of genes involved in growth inhibition, apoptosis and cell cycle arrest, and PRDM1 has been identified as a tumor suppressor gene in anaplastic large cell lymphoma (ALCL) (Boi et al, 2013; reviewed in Boi et al, 2015).
References, PMID: 25115512, 24004669, 30692217

Step 11: AcK685 p-Y705, S727 STAT3 dimer and DNMT1 bind IL2RG gene
Inputs: AcK685- p-Y705,S727-STAT3 dimer + IL2RG gene + DNMT1
Outputs: DNMT1:AcK685-p-Y705, S727 STAT3 dimer:IL2RG gene
Location: nucleoplasm
STAT3 recruits DNMT1 to the IL2RG promoter in NPM1-ALK cells as assessed by chromatin immunoprecipitation and electrophoretic mobility shift assays. DNMT1-dependent promoter methylation contributes to repression of IL2RG gene expression. STAT3 also contributes to DNMT1-dependent IL2RG repression by downregulating miR-21, a known negative regulator of DNMT1 mRNA expression (Zhang et al, 2011).
References, PMID: 21715655

Members (11): CD274, DNMT1, EP300, HDAC1, HDAC2, HDAC3, HIF1A, IL2RG, PRDM1, SIN3A, STAT3

Name of the pathway: STAT3 nuclear events downstream of ALK signaling
Reactome R-HSA-9701898

Part of: Signaling by ALK

Activation of the STAT3 pathway downstream of ALK signaling contributes to cellular survival by modulating expression of a number of genes involved in apoptosis, immune response and angiogenesis (reviewed in Werner et al, 2009). The STAT3 pathway is particularly important in ALK+ cancers that express ALK fusion proteins, where STAT3 contributes to the repression of a number of tumor suppressor genes, highlighting its role as a critical oncogene (reviewed in Yu et al, 2014; Guanizo et al, 2018).
References, PMID: 25342631, 29873274, 27879258